Organism: Saccharomyces cerevisiae S288C

Subunits:
Ribonucleoside-diphosphate reductase large chain 1 (RNR1, UniProt P21524), EC 1.17.4.1. Provides the precursors necessary for DNA synthesis. Catalyzes the biosynthesis of deoxyribonucleotides from the corresponding ribonucleotides.
Ribonucleoside-diphosphate reductase small chain 2 (RNR4, UniProt P49723), EC 1.17.4.1. Provides the precursors necessary for DNA synthesis. Catalyzes the biosynthesis of deoxyribonucleotides from the corresponding ribonucleotides. RNR4 is required for proper folding of RNR2 and assembly with the large subunits.

Reactions catalysed:
Uridine 5'-diphosphate + a reduced NrdH glutaredoxin-like protein => Water + an oxidized NrdH glutaredoxin-like protein + dUDP

Enzyme or complex: Ribonucleoside-diphosphate reductase 1